Reaction: 16-hydroxyhexadecanoate (MNXM2459) = 16-oxohexadecanoate (MNXM6648)
Not balanced or not checked.
Compounds:
- 16-hydroxyhexadecanoate (MNXM2459; chebi:55329), C16H31O3, charge -1, SMILES O=C([O-])CCCCCCCCCCCCCCCO
- 16-oxohexadecanoate (MNXM6648; chebi:144068), C16H29O3, charge -1, SMILES O=CCCCCCCCCCCCCCCC(=O)[O-]

The same reaction in each source database:
- KEGG: 16-Hydroxypalmitate <=> 16-Oxopalmitate
- ModelSEED: 16-Hydroxypalmitate = 2 H+ + 16-Oxo-palmitate

Names: R09448
EC numbers: 1.1.-.-
Source identifiers: KEGG R09448, ModelSEED rxn16286
MetaNetX MNXR112871
